References for The Squaramide/ortho-Phenylene bis-Urea-Anion Transporter (S/oPbU-AT) Family (TC 2.B.88)

Davis, J.T., P.A. Gale, and R. Quesada. (2020). Advances in anion transport and supramolecular medicinal chemistry. Chem Soc Rev. [Epub: Ahead of Print]
Howe, E.N.W. and P.A. Gale. (2019). Fatty Acid Fueled Transmembrane Chloride Transport. J. Am. Chem. Soc. 141: 10654-10660.
Pérez-Pérez, M., A. Fuertes, and J. Montenegro. (2025). Synthetic peptide scaffolds as ion channels and molecular carriers. Curr Opin Chem Biol 84: 102563.